An enzyme

This enzyme is Transferred to 2.7.11.6.
EC 2.7.1.124
Class: Transferases > Transferring phosphorus-containing groups > Phosphotransferases with an alcohol group as acceptor

Comment
Transferred entry: [tyrosine 3-monooxygenase] kinase. Now EC 2.7.11.6, [tyrosine 3-monooxygenase] kinase

History
EC 2.7.1.124 created 1989, deleted 2005
